Deleted entry
EC 3.1.3.61
Class: Hydrolases > Acting on ester bonds > Phosphoric-monoester hydrolases

[Comment]
- Deleted entry: inositol-1,4,5-trisphosphate 1-phosphatase, as its existence has not been established

[History]
- EC 3.1.3.61 created 1992, deleted 2002
